Metabolites and their metabolic pathway networks measured by the Arg/Thiol Redox Metabolomics Assay
A new metabolomic assay to examine inflammation and redox pathways following LPS challenge. Jung H Suh, et al. J Inflamm (Lond). 2012;9:37-37. PMC3507808, F1

Metabolites and their metabolic pathway networks measured by the Arg/Thiol Redox Metabolomics Assay. The assay covers nearly all Arg metabolic pathways (rectangle), including the arginase, Cit-NO cycle, and polaymine pathways (hexagon). Also shown are sulfur amino acid derived sulfhydryl containing redox metabolites (grey ovals), and names of enzymes involved in the synthesis pathways. Argininosuccinate (dotted rectangle box) was not measured. Some major amino acids (circles) were measured but are not shown in this figure (See Table for a complete list of analytes quantified). Compounds that were significantly decreased or increased after 24 hrs of treatment with LPS (1000 ng/ml) are highlighted with - or +, respectively. Abbreviations: Alanine – Ala; Arginine – Arg; Asparagine – Asn; Aspartate – Asp; Argninosuccinate Lyase - ASL; Argininosuccinate Synthetase – ASS; Betaine Hydroxymethyl Transferase - BHMT; Citrulline – Cit; Cysteine – Cys; Cystathionine Beta-synthase - CBS; Cystathionine Lyase - CL; γ-Glutamyl Transpeptidase – GGT; γ-Glutamylcysteine Ligase – GCL; Glutathione – GSH; Glutathione disulfide – GSSG; Glutathione synthase - GS ; Glutamate – Glu; Glutamine – Gln; Glutamine Synthase - Gln Syn; Glycine – Gly; Histidine – His; Homocysteine – Hcy; Methionine – Met; Methionine Adenosyl Transferase – MAT; Methyl Transferase - MT; Methionine Synthase - MS; Nitric Oxide Synthase - NOS; Ornithine – Orn; Ornithine Decarboxylase - ODC; Proline - Pro; Putrescine – Put; Polyamine Oxidase - PAO; S-adenosylmethionine – SAM; S-Adenosylmehtionine Decarboxylase - SAMDC; S-adenosylhomocysteine – SAH; S-Adenosylhomocysteine hydrolyase - SAHH; Serine – Ser; Spermidine – Spd; Spermidine Synthase - Spd Syn; Spermine synthase - Spm Syn; Spermine – Spm; Spermidine/Spermine N1 acetyltransferase - SSAT.

Automatic matches of the figure's words to Homo sapiens gene names (unchecked): CIT, ASL, CBS, BHMT, HLA-DRB1
